Curated chemical-gene interactions, Comparative Toxicogenomics Database
Organism: Danio rerio

Effects on cell and tissue processes:
- the compound affects embryonic liver development, in Embryo, Nonmammalian, Liver (PMID 26884397)

Compound: L 759633 (MeSH C118950)
